MNXR120745: reaction in the MetaNetX namespace

Reaction: phosphomycoketide C32 (MNXM1368388) + H(+) (MNXM1) + ADP (MNXM40333) = C32 mycoketide (MNXM153008) + ATP (MNXM3)
Mass and charge balanced.
Compounds:
- phosphomycoketide C32 (MNXM1368388; chebi:139144), C32H65O4P, charge -2, SMILES CCCCCCC[C@H](C)CCC[C@H](C)CCC[C@H](C)CCC[C@H](C)CCC[C@H](C)CCCOP(=O)([O-])[O-]
- H(+) (MNXM1; mnx:PROTON), H, charge 1, SMILES [H+]
- ADP (MNXM40333; chebi:456216), C10H12N5O10P2, charge -3, SMILES NC1=NC=NC2=C1N=CN2[C@@H]1O[C@H](COP(=O)([O-])OP(=O)([O-])[O-])[C@@H](O)[C@H]1O
- C32 mycoketide (MNXM153008; chebi:77479), C32H66O, charge 0, SMILES CCCCCCC[C@H](C)CCC[C@H](C)CCC[C@H](C)CCC[C@H](C)CCC[C@H](C)CCCO
- ATP (MNXM3; chebi:30616), C10H12N5O13P3, charge -4, SMILES NC1=NC=NC2=C1N=CN2[C@@H]1O[C@H](COP(=O)([O-])OP(=O)([O-])OP(=O)([O-])[O-])[C@@H](O)[C@H]1O
EC numbers: 2.7.1.M2

The same reaction in each source database:
- MetaCyc RXN-17205: C32-mycoketide + ATP = C32-phosphomycoketide + ADP + H+
- ModelSEED rxn47254: ATP + 4,8,12,16,20-pentamethylheptacosan-1-ol = ADP + H+ + C32-phosphomycoketide
